GDNF signaling (part 2 of 2)
Homo sapiens pathway, WikiPathways WP5143
Classified as: signaling pathway

269. SLC1A2 RNA -> Neuro- protection (dashed line; PMID 18064044)

Also drawn, without a connecting line: Ca²⁺; CALR {P}; CCNA2; FOXO3; CCNB1; BCL6B; CCNE1; ETV5; MYC; LHX1; PPARG RNA; GAD2; FASN RNA; SYP; SREBF1 RNA; FABP4 RNA; TFF1 RNA; PGR RNA; PPARGC1A RNA; TOP2A RNA

Genes and proteins (158): SMAD3, MAP2K2, FOXO3, MAPK3, RET, CALB1, GAB1, PDLIM7, EZR, PCDHGB7, PXN, CEBPB, PTK2, CRK, PLCG1, GAB2, SHC1, GRB2, MAPK7, GFRA2, GDNF, GFRA1, NCAM1, GFRA3, EfnA, EphA, MAP3K14, NFKBIA, NFKB2, RELA, BCL2, BCL2L2, PTPN11, PRKACA, SRC, MAPK9, MAPK1, AKT1, MAPK8, PIK3R1, DOK1, BCAR1, RASA1, GRB7, GRB10, NRAS, FOXO1, RAF1, FOS, ATF1, CREB1, FRS2, MAPK14, NCK1, MAP3K3, ROCK1, RHOA, MAP2K5, MEF2C, MAP2K1, ELK1, KCND2, MET, FYN, DOK6, IKBKB, CHUK, RAC1, FGF2, NCS1, SLC1A3, SLC1A2, DOK4, RAP1A, ITGA5, POU1F1, PTEN, LRIG1, BRAF, PLCG2, CALR, RABEP1, HSPB1, ITGB3, GAD1, GAD2, SYP, SYN1, EGR1, PIK3CB, YWHAZ, PCDHA4, RAP1GAP, SPHK1, GAP43, S1PR1, S1PR3, ITPR1, ITPR2, CAMK2A, CAMK2B, APP, MTOR, CDH2, SORL1, HIF1A, VEGFA, PPARG, FASN, SREBF1, FABP4, PPARGC1A, ADCY9, ADRB1, VAV2, SLC6A3, RPTOR, ST3GAL1, SP1, ITGB1, ITGA6, ITGA3, AKT3, CCNA2, CCNB1, CCNE1, MYC, BCL6B, ETV5, LHX1, AGRN, TGFBR1, SMAD2, ROCK2, ESR1, TFF1, PGR, TOP2A, PRKAR2A, GSK3B, LYN, YES1, MYCN, CXCL8, CD2AP, CBLC, FAT4, DSG2, SPRY2, SH2B2, AP2M1, RPS6KB1, PDPK1, ITPR3, NANOS2, TH, FMOD, LIF

Metabolites: Sphingosine, Ca²⁺, Sphingosine- 1-Phosphate, PIP2, IP3, DAG, PIP3, Monosialotetrahexosylganglioside

Diagram labels: GDNF Signaling Pathway; Mesenchymal cell; GM1 Ganglioside; Increased Amyloid- beta levels; Attractive EPhA reverse signaling in lipid rafts; Low affinity binding; GDNF-GFRA1 interaction regulation; RET-51 not RET9 isoform; EC to CY; Lamellipodia & membrane ruffles localized; A-type K+ channels; GDNF Sorting complex; PM to EN; p66 p52 p46; PM to EN/ TGN; PM to LY; Calcium release from ER; FIGURE LEGEND; PROTEIN; Metabolites/ Secondary messengers; Protein family members; mRNA; PROTEIN / mRNA; Increased expression; Decreased expression; Molecules/reactions studied to be associated also in RET variants; In Schwann cells; MEN2A; RET/PTC1; MEN2B; RET/PTC2; mTORC1; Multiple edge colours were adopted due to large number of crossing edges for better visualization of reactions; CY to NU; Dependent on RET-Y905 phosphorylation; Dependent on RET-Y1015 phosphorylation; Post-translational modification type/ site and residue, as reported; Residue / Phosphosite; Residue / ubiquitination site; O-Sial; Dependent on GFRA1 independent of RET; Leads to through prior unknown / known mechanisms (Multiple coloured edges were adopted to reduce the complexity in following the pathway reactions); Leads to regulation of gene expression (Multiple coloured edges were adopted to reduce the complexity in following the pathway reactions); Extracellular/secreted; TGN; Trans-golgi network; Endoplasmic Reticulum; Plasma membrane; Lysosome; Lipid rafts; Nucleus; Cytoplasm; Endosomes
Literature for components:
- RET: PMID 8657282, 8657281, 11581189
- Ca²⁺: PMID 9467954
- RET {Y981, Y1096, Y1062, Y687, Y1015, T675, Y905, S696}: PMID 10850426
- RABEP1 {P}: PMID 19290620
References:
- Moodley S et al. (2020) RET isoform-specific interaction with scaffold protein Ezrin promotes cell migration and chemotaxis in lung adenocarcinoma. Lung Cancer. PMID 32146264
- Hayashi Y et al. (2001) Activation of BMK1 via tyrosine 1062 in RET by GDNF and MEN2A mutation. Biochem Biophys Res Commun. PMID 11237712
- Durbec P et al. (1996) GDNF signalling through the Ret receptor tyrosine kinase. Nature. PMID 8657282
- Meir M et al. (2019) Neurotrophic factor GDNF regulates intestinal barrier function in inflammatory bowel disease. J Clin Invest. PMID 31205031
- Yoshida S et al. (2017) GDNF From Human Periodontal Ligament Cells Treated With Pro-Inflammatory Cytokines Promotes Neurocytic Differentiation of PC12 Cells. J Cell Biochem. PMID 27463736
- Plaza-Menacho I et al. (2010) Targeting the receptor tyrosine kinase RET sensitizes breast cancer cells to tamoxifen treatment and reveals a role for RET in endocrine resistance. Oncogene. PMID 20531297
- Huang SM et al. (2014) GDNF increases cell motility in human colon cancer through VEGF-VEGFR1 interaction. Endocr Relat Cancer. PMID 24165321
- Poteryaev D et al. (1999) GDNF triggers a novel ret-independent Src kinase family-coupled signaling via a GPI-linked GDNF receptor alpha1. FEBS Lett. PMID 10601639
- Bonanomi D et al. (2012) Ret is a multifunctional coreceptor that integrates diffusible- and contact-axon guidance signals. Cell. PMID 22304922
- Srinivasan S et al. (2005) Enteric neuroblasts require the phosphatidylinositol 3-kinase/Akt/Forkhead pathway for GDNF-stimulated survival. Mol Cell Neurosci. PMID 15866051
- Zhang X et al. (2019) AKT3 Is a Pivotal Molecule of Cadherin-22 and GDNF Family Receptor-α1 Signal Pathways Regulating Self-Renewal in Female Germline Stem Cells. Stem Cells. PMID 31041846
- Trupp M et al. (1998) Multiple GPI-anchored receptors control GDNF-dependent and independent activation of the c-Ret receptor tyrosine kinase. Mol Cell Neurosci. PMID 9608533
- Hauck SM et al. (2006) GDNF family ligands trigger indirect neuroprotective signaling in retinal glial cells. Mol Cell Biol. PMID 16537917
- Wang HJ et al. (2008) Calbindin-D28K expression induced by glial cell line-derived neurotrophic factor in substantia nigra neurons dependent on PI3K/Akt/NF-kappaB signaling pathway. Eur J Pharmacol. PMID 18703048
- Scholz D et al. (2013) Control of Aβ release from human neurons by differentiation status and RET signaling. Neurobiol Aging. PMID 22534065
- Rizzo C et al. (1996) Ligand stimulation of a Ret chimeric receptor carrying the activatingmutation responsible for the multiple endocrine neoplasia type 2B. J Biol Chem. PMID 8910618
- Kramer ER et al. (2006) Cooperation between GDNF/Ret and ephrinA/EphA4 signals for motor-axon pathway selection in the limb. Neuron. PMID 16600854
- Mijatovic J et al. (2011) Constitutive Ret signaling is protective for dopaminergic cell bodies but not for axonal terminals. Neurobiol Aging. PMID 19767128
- Cao JP et al. (2008) Integrin beta1 is involved in the signaling of glial cell line-derived neurotrophic factor. J Comp Neurol. PMID 18465789
- Baloh RH et al. (1997) TrnR2, a novel receptor that mediates neurturin and GDNF signaling through Ret. Neuron. PMID 9182803
- Uesaka T et al. (2013) GDNF signaling levels control migration and neuronal differentiation of enteric ganglion precursors. J Neurosci. PMID 24107967
- Ruan H et al. (2016) Smoothened-independent activation of hedgehog signaling by rearranged during transfection promotes neuroblastoma cell proliferation and tumor growth. Biochim Biophys Acta. PMID 27316313
- Iwase T et al. (2005) Glial cell line-derived neurotrophic factor-induced signaling in Schwann cells. J Neurochem. PMID 16086701
- Newburn EN et al. (2014) GM1 ganglioside enhances Ret signaling in striatum. J Neurochem. PMID 24821093
- Bocciardi R et al. (1997) The multiple endocrine neoplasia type 2B point mutation switches the specificity of the Ret tyrosine kinase towards cellular substrates that are susceptible to interact with Crk and Nck. Oncogene. PMID 9393871
- Cacalano G et al. (1998) GFRalpha1 is an essential receptor component for GDNF in the developing nervous system and kidney. Neuron. PMID 9697851
- Pandey A et al. (1996) Direct association between the Ret receptor tyrosine kinase and the Src homology 2-containing adapter protein Grb7. J Biol Chem. PMID 8631863
- Wang M et al. (2017) The Glial Cell-Derived Neurotrophic Factor (GDNF)-responsive Phosphoprotein Landscape Identifies Raptor Phosphorylation Required for Spermatogonial Progenitor Cell Proliferation. Mol Cell Proteomics. PMID 28408662
- Murakami H et al. (1999) Rho-dependent and -independent tyrosine phosphorylation of focal adhesion kinase, paxillin and p130Cas mediated by Ret kinase. Oncogene. PMID 10208419
- Sun Y et al. (2012) A new alternative NF-κB pathway mediated the neuroprotection of GDNF on 6-OHDA-induced DA neurons neurotoxicity. Brain Res. PMID 22230667
- Mwangi S et al. (2006) Glial cell line-derived neurotrophic factor-mediated enteric neuronal survival involves glycogen synthase kinase-3beta phosphorylation and coupling with 14-3-3. Neuroscience. PMID 16996218
- Murakami H et al. (1999) Enhanced phosphatidylinositol 3-kinase activity and high phosphorylation state of its downstream signalling molecules mediated by ret with the MEN 2B mutation. Biochem Biophys Res Commun. PMID 10448070
- Bunone G et al. (2000) RET receptor expression in thyroid follicular epithelial cell-derived tumors. Cancer Res. PMID 10850426
- Tsui CC et al. (2008) CD2AP and Cbl-3/Cbl-c constitute a critical checkpoint in the regulation of ret signal transduction. J Neurosci. PMID 18753381
- Durick K et al. (1996) Mitogenic signaling by Ret/ptc2 requires association with enigma via a LIM domain. J Biol Chem. PMID 8662982
- Treanor JJ et al. (1996) Characterization of a multicomponent receptor for GDNF. Nature. PMID 8657309
- You L et al. (2001) Glial cell-derived neurotrophic factor (GDNF)-induced migration and signal transduction in corneal epithelial cells. Invest Ophthalmol Vis Sci. PMID 11581189
- Glerup S et al. (2013) SorLA controls neurotrophic activity by sorting of GDNF and its receptors GFRα1 and RET. Cell Rep. PMID 23333276
- Zajzon K et al. (2013) Concerted interaction of TGF-β and GDNF mediates neuronal differentiation. Neuroreport. PMID 23921591
- Schalm SS et al. (2010) Phosphorylation of protocadherin proteins by the receptor tyrosine kinase Ret. Proc Natl Acad Sci U S A. PMID 20616001
- Yosef N et al. (2012) GDNF restores human blood-nerve barrier function via RET tyrosine kinase-mediated cytoskeletal reorganization. Microvasc Res. PMID 22326552
- García-Martínez JM et al. (2006) Glial cell line-derived neurotrophic factor promotes the arborization of cultured striatal neurons through the p42/p44 mitogen-activated protein kinase pathway. J Neurosci Res. PMID 16323212
- Nozaki C et al. (1998) Calcium-dependent Ret activation by GDNF and neurturin. Oncogene. PMID 9467954
- Uchida M et al. (2006) Dok-4 regulates GDNF-dependent neurite outgrowth through downstream activation of Rap1 and mitogen-activated protein kinase. J Cell Sci. PMID 16820412
- Encinas M et al. (2001) c-Src is required for glial cell line-derived neurotrophic factor (GDNF) family ligand-mediated neuronal survival via a phosphatidylinositol-3 kinase (PI-3K)-dependent pathway. J Neurosci. PMID 11222636
- Lee RH et al. (2006) Differential effects of glial cell line-derived neurotrophic factor and neurturin in RET/GFRalpha1-expressing cells. J Neurosci Res. PMID 16294336
- Cao JP et al. (2013) NF-κB p65/p52 plays a role in GDNF up-regulating Bcl-2 and Bcl-w expression in 6-OHDA-induced apoptosis of MN9D cell. Int J Neurosci. PMID 23590664
- Trupp M et al. (1999) Ret-dependent and -independent mechanisms of glial cell line-derived neurotrophic factor signaling in neuronal cells. J Biol Chem. PMID 10409632
- Murakami M et al. (2011) Sphingosine kinase 1/S1P pathway involvement in the GDNF-induced GAP43 transcription. J Cell Biochem. PMID 21769916
- Sada A et al. (2012) NANOS2 acts downstream of glial cell line-derived neurotrophic factor signaling to suppress differentiation of spermatogonial stem cells. Stem Cells. PMID 22102605
- Alberti L et al. (1998) Grb2 binding to the different isoforms of Ret tyrosine kinase. Oncogene. PMID 9764818
- Asai N et al. (1996) A mutation at tyrosine 1062 in MEN2A-Ret and MEN2B-Ret impairs their transforming activity and association with shc adaptor proteins. J Biol Chem. PMID 8663426
- Kim D et al. (2007) PTEN modulates GDNF/RET mediated chemotaxis and branching morphogenesis in the developing kidney. Dev Biol. PMID 17540362
- Coulpier M et al. (2002) Coordinated activation of autophosphorylation sites in the RET receptor tyrosine kinase: importance of tyrosine 1062 for GDNF mediated neuronal differentiation and survival. J Biol Chem. PMID 11713247
- Trupp M et al. (1996) Functional receptor for GDNF encoded by the c-ret proto-oncogene. Nature. PMID 8657281
- Zhang X et al. (2009) beta1 integrin is necessary for ureteric bud branching morphogenesis and maintenance of collecting duct structural integrity. Development. PMID 19710172
- Borrello MG et al. (1996) The full oncogenic activity of Ret/ptc2 depends on tyrosine 539, a dockingsite for phospholipase Cgamma. Mol Cell Biol. PMID 8628282
- Cao JP et al. (2008) The involvement of NF-kappaB p65/p52 in the effects of GDNF on DA neurons in early PD rats. Brain Res Bull. PMID 18534259
- Park JI et al. (2005) GDNF-induced leukemia inhibitory factor can mediate differentiation via the MEK/ERK pathway in pheochromocytoma cells derived from nf1-heterozygous knockout mice. Exp Cell Res. PMID 15572029
- Mwangi SM et al. (2016) Glial cell line-derived neurotrophic factor protects against high-fat diet-induced hepatic steatosis by suppressing hepatic PPAR-γ expression. Am J Physiol Gastrointest Liver Physiol. PMID 26564715
- Yoong LF et al. (2007) Glial cell line-derived neurotrophic factor and neurturin inhibit neurite outgrowth and activate RhoA through GFR alpha 2b, an alternatively spliced isoform of GFR alpha 2. J Neurosci. PMID 17522305
- Yang Y et al. (2010) GDNF stimulates the proliferation of cultured mouse immature Sertoli cells via its receptor subunit NCAM and ERK1/2 signaling pathway. BMC Cell Biol. PMID 20955573
- Lundgren TK et al. (2012) RET PLCγ phosphotyrosine binding domain regulates Ca2+ signaling and neocortical neuronal migration. PLoS One. PMID 22355350
- Veit C et al. (2004) Activation of phosphatidylinositol 3-kinase and extracellular signal-regulated kinase is required for glial cell line-derived neurotrophic factor-induced migration and invasion of pancreatic carcinoma cells. Cancer Res. PMID 15289335
- Perrinjaquet M et al. (2010) Protein-tyrosine phosphatase SHP2 contributes to GDNF neurotrophic activity through direct binding to phospho-Tyr687 in the RET receptor tyrosine kinase. J Biol Chem. PMID 20682772
- Hayashi H et al. (2000) Characterization of intracellular signals via tyrosine 1062 in RET activated by glial cell line-derived neurotrophic factor. Oncogene. PMID 11002419
- Yang F et al. (2001) GDNF acutely modulates excitability and A-type K(+) channels in midbrain dopaminergic neurons. Nat Neurosci. PMID 11593232
- Kurokawa K et al. (2001) Identification of SNT/FRS2 docking site on RET receptor tyrosine kinase and its role for signal transduction. Oncogene. PMID 11360177
- Crowder RJ et al. (2004) Dok-6, a Novel p62 Dok family member, promotes Ret-mediated neurite outgrowth. J Biol Chem. PMID 15286081
- Camarena V et al. (2010) Nature and duration of growth factor signaling through receptor tyrosine kinases regulates HSV-1 latency in neurons. Cell Host Microbe. PMID 20951966
- Koelsch A et al. (2010) Transgene-mediated GDNF expression enhances synaptic connectivity and GABA transmission to improve functional outcome after spinal cord contusion. J Neurochem. PMID 20132484
- Nakamura TY et al. (2006) Novel role of neuronal Ca2+ sensor-1 as a survival factor up-regulated in injured neurons. J Cell Biol. PMID 16549499
- Su CM et al. (2009) Glial cell-derived neurotrophic factor increases migration of human chondrosarcoma cells via ERK and NF-kappaB pathways. J Cell Physiol. PMID 19399830
- Fan TC et al. (2018) Reciprocal feedback regulation of ST3GAL1 and GFRA1 signaling in breast cancer cells. Cancer Lett. PMID 30040982
- Zhang H et al. (2019) FAT4 Fine-Tunes Kidney Development by Regulating RET Signaling. Dev Cell. PMID 30853441
- Iwahashi N et al. (2002) Activation of RET tyrosine kinase regulates interleukin-8 production by multiple signaling pathways. Biochem Biophys Res Commun. PMID 12056817
- Calco GN et al. (2014) CD2-associated protein (CD2AP) enhances casitas B lineage lymphoma-3/c (Cbl-3/c)-mediated Ret isoform-specific ubiquitination and degradation via its amino-terminal Src homology 3 domains. J Biol Chem. PMID 24425877
- Crupi MJ et al. (2015) Distinct Temporal Regulation of RET Isoform Internalization: Roles of Clathrin and AP2. Traffic. PMID 26304132
- Arighi E et al. (1997) Identification of Shc docking site on Ret tyrosine kinase. Oncogene. PMID 9047384
- Zhang Y et al. (2006) Interaction of SH2-Bbeta with RET is involved in signaling of GDNF-induced neurite outgrowth. J Cell Sci. PMID 16569669
- Koeberle PD et al. (2008) The upregulation of GLAST-1 is an indirect antiapoptotic mechanism of GDNF and neurturin in the adult CNS. Cell Death Differ. PMID 18064044
- Ishida M et al. (2007) Sprouty2 regulates growth and differentiation of human neuroblastoma cells through RET tyrosine kinase. Cancer Sci. PMID 17388787
- Alao JP et al. (2014) Selective inhibition of RET mediated cell proliferation in vitro by the kinase inhibitor SPP86. BMC Cancer. PMID 25409876
- Jing S et al. (1996) GDNF-induced activation of the ret protein tyrosine kinase is mediated by GDNFR-alpha, a novel receptor for GDNF. Cell. PMID 8674117
- Xiao H et al. (2002) Glial cell line-derived neurotrophic factor up-regulates the expression of tyrosine hydroxylase gene in human neuroblastoma cell lines. J Neurochem. PMID 12358785
- Ohiwa M et al. (1997) Characterization of Ret-Shc-Grb2 complex induced by GDNF, MEN 2A, and MEN 2B mutations. Biochem Biophys Res Commun. PMID 9299438
- Miyamoto R et al. (2011) Loss of Sprouty2 partially rescues renal hypoplasia and stomach hypoganglionosis but not intestinal aganglionosis in Ret Y1062F mutant mice. Dev Biol. PMID 21070764
- Popsueva A et al. (2003) GDNF promotes tubulogenesis of GFRalpha1-expressing MDCK cells by Src-mediated phosphorylation of Met receptor tyrosine kinase. J Cell Biol. PMID 12682085
- Ledda F et al. (2008) Lrig1 is an endogenous inhibitor of Ret receptor tyrosine kinase activation, downstream signaling, and biological responses to GDNF. J Neurosci. PMID 18171921
- Besset V et al. (2000) Signaling complexes and protein-protein interactions involved in the activation of the Ras and phosphatidylinositol 3-kinase pathways by the c-Ret receptor tyrosine kinase. J Biol Chem. PMID 10995764
- Braydich-Stolle L et al. (2007) Role of Src family kinases and N-Myc in spermatogonial stem cell proliferation. Dev Biol. PMID 17222400
- Zhu S et al. (2015) Identification of a Vav2-dependent mechanism for GDNF/Ret control of mesolimbic DAT trafficking. Nat Neurosci. PMID 26147533
- Hong Z et al. (2009) Phosphoproteome study reveals Hsp27 as a novel signaling molecule involved in GDNF-induced neurite outgrowth. J Proteome Res. PMID 19290620
- Zuo T et al. (2013) Involvement of N-cadherin in the protective effect of glial cell line-derived neurotrophic factor on dopaminergic neuron damage. Int J Mol Med. PMID 23292232
- Tao L et al. (2019) Glial cell line-derived neurotrophic factor (GDNF) mediates hepatic stellate cell activation via ALK5/Smad signalling. Gut. PMID 31171625
- He Z et al. (2008) Gdnf upregulates c-Fos transcription via the Ras/Erk1/2 pathway to promote mouse spermatogonial stem cell proliferation. Stem Cells. PMID 17962702
- Xiao N et al. (2018) Glial cell-derived neurotrophic factor promotes dental pulp stem cell migration. J Tissue Eng Regen Med. PMID 28581212
- Cañibano C et al. (2007) The dependence receptor Ret induces apoptosis in somatotrophs through a Pit-1/p53 pathway, preventing tumor growth. EMBO J. PMID 17380130
- Li XZ et al. (2012) Identification of a key motif that determines the differential surface levels of RET and TrkB tyrosine kinase receptors and controls depolarization enhanced RET surface insertion. J Biol Chem. PMID 22128160
- Jiao L et al. (2011) Rap1GAP interacts with RET and suppresses GDNF-induced neurite outgrowth. Cell Res. PMID 20877310
- Takashima S et al. (2015) Functional differences between GDNF-dependent and FGF2-dependent mouse spermatogonial stem cell self-renewal. Stem Cell Reports. PMID 25684228
- Mwangi SM et al. (2014) Glial cell line-derived neurotrophic factor protects against high-fat diet-induced obesity. Am J Physiol Gastrointest Liver Physiol. PMID 24458024
- Chen M et al. (2018) Glial Cell Line-Derived Neurotrophic Factor (GDNF) Promotes Angiogenesis through the Demethylation of the Fibromodulin (FMOD) Promoter in Glioblastoma. Med Sci Monit. PMID 30176167
- Tansey MG et al. (2000) GFRalpha-mediated localization of RET to lipid rafts is required for effective downstream signaling, differentiation, and neuronal survival. Neuron. PMID 10774729
- Yazlovitskaya EM et al. (2019) The laminin binding α3 and α6 integrins cooperate to promote epithelial cell adhesion and growth. Matrix Biol. PMID 30193894
- Encinas M et al. (2008) Analysis of Ret knockin mice reveals a critical role for IKKs, but not PI 3-K, in neurotrophic factor-induced survival of sympathetic neurons. Cell Death Differ. PMID 18497757
- Morandi A et al. (2013) GDNF-RET signaling in ER-positive breast cancers is a key determinant of response and resistance to aromatase inhibitors. Cancer Res. PMID 23650283
- Paratcha G et al. (2003) The neural cell adhesion molecule NCAM is an alternative signaling receptor for GDNF family ligands. Cell. PMID 12837245
- Segouffin-Cariou C et al. (2000) Transforming ability of MEN2A-RET requires activation of the phosphatidylinositol 3-kinase/AKT signaling pathway. J Biol Chem. PMID 10652352
- Enterría-Morales D et al. (2020) Role of Glial Cell Line-Derived Neurotrophic Factor in the Maintenance of Adult Mesencephalic Catecholaminergic Neurons. Mov Disord. PMID 31930748
- Pandey A et al. (1995) The Ret receptor protein tyrosine kinase associates with the SH2-containing adapter protein Grb10. J Biol Chem. PMID 7665556